IMP biosynthesis via de novo pathway in Deinococcus geothermalis (strain DSM 11300 / CIP 105573 / AG-3a)

Class: Purine metabolism

Sub-pathway: 5-amino-1-(5-phospho-D-ribosyl)imidazole from N(2)-formyl-N(1)-(5-phospho-D-ribosyl)glycinamide
Step 1 of 2: Phosphoribosylformylglycinamidine synthase subunit PurQ, gene purQ (Dgeo_0065), UniProt Q1J2B6, EC 6.3.5.3, 3.5.1.2
  N(2)-formyl-N(1)-(5-phospho-beta-D-ribosyl)glycinamide + L-glutamine + ATP + H2O = 2-formamido-N(1)-(5-O-phospho-beta-D-ribosyl)acetamidine + L-glutamate + ADP + phosphate + H(+) [RHEA:17129]
  L-glutamine + H2O = L-glutamate + NH4(+) [RHEA:15889]
  Location: Cytoplasm
  Function: Part of the phosphoribosylformylglycinamidine synthase complex involved in the purines biosynthetic pathway. Catalyzes the ATP-dependent conversion of formylglycinamide ribonucleotide (FGAR) and glutamine to yield formylglycinamidine ribonucleotide (FGAM) and glutamate. The FGAM synthase complex is composed of three subunits. PurQ produces an ammonia molecule by converting glutamine to glutamate. PurL transfers the ammonia molecule to FGAR to form FGAM in an ATP-dependent manner. PurS interacts with PurQ and PurL and is thought to assist in the transfer of the ammonia molecule from PurQ to PurL.
  Evidence for the pathway: by sequence model

Sub-pathway: 5-amino-1-(5-phospho-D-ribosyl)imidazole-4-carboxamide from 5-amino-1-(5-phospho-D-ribosyl)imidazole-4-carboxylate
Step 1 of 2: Phosphoribosylaminoimidazole-succinocarboxamide synthase, gene purC (Dgeo_0067), UniProt Q1J2B4, EC 6.3.2.6
  5-amino-1-(5-phospho-D-ribosyl)imidazole-4-carboxylate + L-aspartate + ATP = (2S)-2-[5-amino-1-(5-phospho-beta-D-ribosyl)imidazole-4-carboxamido]succinate + ADP + phosphate + 2 H(+) [RHEA:22628]
  Evidence for the pathway: by sequence model

Sub-pathway: 5-formamido-1-(5-phospho-D-ribosyl)imidazole-4-carboxamide from 5-amino-1-(5-phospho-D-ribosyl)imidazole-4-carboxamide (10-formyl THF route)
Step 1 of 1: Bifunctional purine biosynthesis protein PurH, gene purH (Dgeo_0513), UniProt Q1J119, EC 2.1.2.3, 3.5.4.10
  (6R)-10-formyltetrahydrofolate + 5-amino-1-(5-phospho-beta-D-ribosyl)imidazole-4-carboxamide = 5-formamido-1-(5-phospho-D-ribosyl)imidazole-4-carboxamide + (6S)-5,6,7,8-tetrahydrofolate [RHEA:22192]
  IMP + H2O = 5-formamido-1-(5-phospho-D-ribosyl)imidazole-4-carboxamide [RHEA:18445]
  Evidence for the pathway: by sequence model

Sub-pathway: IMP from 5-formamido-1-(5-phospho-D-ribosyl)imidazole-4-carboxamide
Step 1 of 1: Bifunctional purine biosynthesis protein PurH, gene purH (Dgeo_0513), UniProt Q1J119, EC 2.1.2.3, 3.5.4.10
  (6R)-10-formyltetrahydrofolate + 5-amino-1-(5-phospho-beta-D-ribosyl)imidazole-4-carboxamide = 5-formamido-1-(5-phospho-D-ribosyl)imidazole-4-carboxamide + (6S)-5,6,7,8-tetrahydrofolate [RHEA:22192]
  IMP + H2O = 5-formamido-1-(5-phospho-D-ribosyl)imidazole-4-carboxamide [RHEA:18445]
  Evidence for the pathway: by sequence model
